Pathway: L-fucose metabolism
Organism: Salmonella heidelberg (strain SL476)

Class: Carbohydrate metabolism

Member: L-fucose mutarotase, gene fucU (SeHA_C3188), UniProt B4TGN5, EC 5.1.3.29
  alpha-L-fucose = beta-L-fucose [RHEA:25580]
  Location: Cytoplasm
  Function: Involved in the anomeric conversion of L-fucose.
  Evidence for the pathway: by sequence model
